Receptor class 2A
Organism: Homo sapiens
Source: UniProt family, subfamily

Members (4):
- PTPRD, PTPRF, PTPRQ, PTPRS